Toward an Understanding of the Structural and Mechanistic Aspects of Protein-Protein Interactions in 2-Oxoacid Dehydrogenase Complexes
PMC8146983

Candidate Homo sapiens genes, from OCR of the figure and alias matching: AASS, AASDH, AADAT, GCDH
